Type: small molecule
Organism: Homo sapiens

Targets:
- [this small molecule] up-regulates the quantity of 18-hydroxycorticosterone (small molecule) as its precursor. PMID 33117906

Regulator: corticosterone
Identifier: CHEBI:16827